zotepine
Oryctolagus cuniculus, Comparative Toxicogenomics Database, MeSH C022172

Effects on cell and tissue processes:
- zotepine results in increased membrane depolarization, in Muscle, Smooth, Vascular, Cells, Cultured (PMID 39653067)
- [zotepine co-treated with (2-isopropyl-5-methylcyclohexyl) diphenylphosphine oxide] results in decreased voltage-gated potassium channel activity, in Muscle, Smooth, Vascular, Cells, Cultured (PMID 39653067)
- zotepine promotes the reaction [linopirdine results in decreased voltage-gated potassium channel activity], in Muscle, Smooth, Vascular, Cells, Cultured (PMID 39653067)
- zotepine promotes the reaction [stromatoxin protein, Stromatopelma calceata results in decreased voltage-gated potassium channel activity], in Muscle, Smooth, Vascular, Cells, Cultured (PMID 39653067)
- zotepine results in decreased voltage-gated potassium channel activity, in Muscle, Smooth, Vascular, Cells, Cultured (PMID 39653067)
